Kinetic measurements of one enzymatic reaction
Saccharomyces cerevisiae: Phosphoric diester hydrolases (EC 3.1.4), CPD1 (P53314). Source: tRNA splicing in yeast and wheat germ. A cyclic phosphodiesterase implicated in the metabolism of ADP-ribose 1'',2''-cyclic phosphate (PMID 7929175).
  forward direction; pH 7, 37 °C; concentration(Ribose 1,3-cyclic phosphate) 5e-05 to 0.0006 M, Vmax 3.333e-07 mol s^-1 g^-1, Vmax/Km(Ribose 1,3-cyclic phosphate) 0.001017 l g^-1 s^-1, Km(Ribose 1,3-cyclic phosphate) 0.00033 M
  forward direction; inhibited by ADPribose
  forward direction
  forward direction; inhibited by Zn2+
  forward direction; inhibited by Cu2+
Triticum aestivum: Phosphoric diester hydrolases (EC 3.1.4), P62809. Source: tRNA splicing in yeast and wheat germ. A cyclic phosphodiesterase implicated in the metabolism of ADP-ribose 1'',2''-cyclic phosphate (PMID 7929175).
  forward direction; tissue germ; pH 7, 37 °C; Vmax/Km(Ribose 1,3-cyclic phosphate) 8.333 l g^-1 s^-1, Vmax 0.002167 mol s^-1 g^-1, Km(Ribose 1,3-cyclic phosphate) 0.00025 M
  forward direction; tissue germ; inhibited by ADPribose
  forward direction; tissue germ; inhibited by Zn2+
  forward direction; tissue germ; inhibited by Cu2+
  forward direction; tissue germ

Reaction: H2O + Ribose 1,3-cyclic phosphate <-> Ribose 1-phosphate (SABIO-RK)